Relations of Homo sapiens PIP5KL1 in Comparative Toxicogenomics Database, through Pathway Commons

PIP5KL1 is affected by 4,4'-sulfonyldiphenol [PMID 31601247]; MeIQx [PMID 20816883]; aristolochic acid A [PMID 33212167]; bisphenol A [PMID 25047013, 25181051]; cisplatin [PMID 27392435]; clothianidin [PMID 29044138]; perfluorooctanoic acid [PMID 36326898]; rotenone [PMID 29955902]; valproic acid [PMID 29154799].